MNXR106750: beta-aminopropionitrile aminohydrolase

Reaction: beta-alanine (MNXM144) + NH4(+) (MNXM729302) = H(+) (MNXM1) + beta-aminopropionitrile (MNXM4482) + 2 H2O (WATER)
Mass and charge balanced.

The same reaction in each source database:
- KEGG R00917 (beta-aminopropionitrile aminohydrolase): beta-Alanine + Ammonia <=> 3-Aminopropiononitrile + 2 H2O
- ModelSEED rxn14106 (beta-aminopropionitrile aminohydrolase; R00917): NH3 + beta-Alanine = 2 H2O + 3-Aminopropiononitrile
